Pheromone biosynthesis: steps and enzymes across species

Class: Pheromone biosynthesis. Curated in 3 organisms.

Members:
- Farnesyl pyrophosphate synthase (EC 2.5.1.10), 1 protein: isopentenyl diphosphate + (2E)-geranyl diphosphate = (2E,6E)-farnesyl diphosphate + diphosphate
- Sesquiterpene alcohol synthase (EC 2.5.1.-), 1 protein: (2E,6E)-farnesyl diphosphate + H2O = (1S,6S,7R)-sesquipiperitol + diphosphate
- Farnesyl pyrophosphate synthase (EC 2.5.1.68), 1 protein: isopentenyl diphosphate + (2E)-geranyl diphosphate = (2Z,6E)-farnesyl diphosphate + diphosphate
- IDS-type sesquiterpene synthase (EC 2.5.1.-), 1 protein: (2Z,6E)-farnesyl diphosphate = (Z)-alpha-bisabolene + diphosphate
- Geranyl diphosphate synthase (EC 2.5.1.1), 1 protein: isopentenyl diphosphate + dimethylallyl diphosphate = (2E)-geranyl diphosphate + diphosphate
